Caption: Circles represent the metabolites, and arrows represent reactions. Big rectangles represent compartments that reaction take place in (e.g., blood, cytosol, mitochondrion). DNL pathway holds an important place in the carbon flow of the liver cell. The glucose entering the cell can be utilized in the TCA cycle or can be converted to Triglycerides (TG) for storage. DNL pathway is particularly relevant to CF since it has been showed that mice with CF exhibit low lipogenesis and deposition of newly synthesize fatty acids into adipose tissue .
Paper: ADEMA: An Algorithm to Determine Expected Metabolite Level Alterations Using Mutual Information. A. Ercument Cicek, et al. PLoS Comput Biol. 2013 Jan;9(1):e1002859. PMC3547803, F6
Pathway figure: ADEMA: An Algorithm to Determine Expected Metabolite Level Alterations Using Mutual Information
